MNXR198119: 2,3-dihydroxybiphenyl dioxygenase

Reaction: biphenyl-2,3-diol + O2 = 2,6-dioxo-6-phenylhexa-3-enoate + H(+)
Mass and charge balanced.
EC numbers: 1.13.11.39 (biphenyl-2,3-diol 1,2-dioxygenase)

The same reaction in each source database:
- ModelSEED rxn19238 (2,3-dihydroxybiphenyl dioxygenase; BIPHENYL-23-DIOL-12-DIOXYGENASE-RXN.c; biphenyl-2,3-diol 1,2-dioxygenase; biphenyl-2,3-diol dioxygenase; biphenyl-2,3-diol:oxygen 1,2-oxidoreductase (decyclizing); bphC (gene name)): O2 + 3-Phenylcatechol = H+ + 2-hydroxy-6-oxo-6-phenyl-2,4-hexadienoate
